miR-5591-5p regulates the effect of ADSCs in repairing diabetic wound via targeting AGEs/AGER/JNK signaling axis
miR-5591-5p regulates the effect of ADSCs in repairing diabetic wound via targeting AGEs/AGER/JNK signaling axis. Qiang Li, et al. Cell Death Dis. 2018 May;9(5):566. PMC5948214, F9

We speculate that miR-5591-5p can suppress ROS generation and apoptosis owing to the inhibition of AGEs/AGER/JNK pathway by direct target AGER

Possible Homo sapiens genes, matched automatically to the figure's text: AGER, MAPK8, MAPK9
